Possible Homo sapiens genes, matched automatically to the figure's text: GRAP2, TIMP1, PAM, CFHR1, GAD1, GAD2

Caption: Diagram of the GABA biosynthetic pathway in C. glutamicum and proposed production strategies for GABA using various GADs through flask and batch fermentation. The abbreviation shown is AKG, α-ketoglutarate.
Paper: Production of γ-Aminobutyrate (GABA) in Recombinant Corynebacterium glutamicum by Expression of Glutamate Decarboxylase Active at Neutral pH. Jina Son, et al. ACS Omega. 2022 Aug 23;7(33):29106-29115. PMC9404463, F1
Pathway figure: Production of Gamma-Aminobutyrate (GABA) in Recombinant Corynebacterium glutamicum by Expression of Glutamate Decarboxylase Active at Neutral pH
